rostafuroxin
Mus musculus, Comparative Toxicogenomics Database, MeSH C106263

Interactions in context:
- rostafuroxin inhibits the reaction [Dextromethorphan results in increased phosphorylation of AKT1 protein] (PMID 34740715)
- rostafuroxin affects the reaction [Dextromethorphan affects the expression of GCLC mRNA] (PMID 34740715)
- rostafuroxin affects the reaction [Dextromethorphan affects the expression of GCLM mRNA] (PMID 34740715)
- rostafuroxin inhibits the reaction [Dextromethorphan promotes the reaction [PRKCD protein modified form binds to GRIN2B protein]] (PMID 34740715)
- rostafuroxin inhibits the reaction [Dextromethorphan results in increased expression of GRIN2B protein] (PMID 34740715)
- rostafuroxin inhibits the reaction [Dextromethorphan results in increased phosphorylation of MAPK1 protein] (PMID 34740715)
- rostafuroxin inhibits the reaction [Dextromethorphan results in increased phosphorylation of MAPK3 protein] (PMID 34740715)
- [rostafuroxin co-treated with Dextromethorphan] results in increased activity of and affects the localization of NFE2L2 protein (PMID 34740715)
- rostafuroxin inhibits the reaction [Dextromethorphan results in increased phosphorylation of PRKCD protein] (PMID 34740715)

Effects on cell and tissue processes:
- rostafuroxin affects the reaction [[Dextromethorphan affects glutathione metabolic process] which affects the abundance of Glutathione], in Prefrontal Cortex (PMID 34740715)
- rostafuroxin inhibits the reaction [[Dextromethorphan affects glutathione metabolic process] which results in increased abundance of Glutathione Disulfide], in Prefrontal Cortex (PMID 34740715)
- rostafuroxin inhibits the reaction [[Dextromethorphan affects lipid catabolic process] which results in increased abundance of 4-hydroxy-2-nonenal], in Prefrontal Cortex (PMID 34740715)
- rostafuroxin inhibits the reaction [Dextromethorphan results in increased locomotion involved in locomotory behavior] (PMID 34740715)
- rostafuroxin inhibits the reaction [Dextromethorphan results in increased protein oxidation], in Prefrontal Cortex (PMID 34740715)
- rostafuroxin inhibits the reaction [[Dextromethorphan affects reactive oxygen species metabolic process] which results in increased abundance of Reactive Oxygen Species], in Prefrontal Cortex (PMID 34740715)
